Glycolysis / Gluconeogenesis in Corynebacterium striatum
Subsystem of iCstr1054FB23 (BioModels MODEL2304270001), a genome-scale metabolic model of Corynebacterium striatum. It holds 13 reactions and 18 genes.

- D-Glycerate 2-phosphate ⇌ H2O + Phosphoenolpyruvate in the default. Enolase (EC 4.2.1.11), encoded by I6I11_00575.
- ADP + H+ + Phosphoenolpyruvate → ATP + Pyruvate in the default. Pyruvate kinase (EC 2.7.1.40), encoded by I6I11_04415.
- L-Lactate + NAD+ ⇌ H+ + NADH + Pyruvate in the default. L-lactate dehydrogenase (EC 1.1.1.27), encoded by I6I11_08230.
- GTP + Oxaloacetate → CO2 + GDP + Phosphoenolpyruvate in the default. Phosphoenolpyruvate carboxykinase (GTP) (EC 4.1.1.32), encoded by I6I11_07975.
- D-Glycerate 2-phosphate ⇌ 3-Phospho-D-glycerate in the default. Phosphoglycerate mutase (EC 5.4.2.1, 5.4.2.11, 5.4.2.12), encoded by I6I11_08195 or I6I11_10870 or I6I11_11015 or I6I11_05690.
- 3-Phospho-D-glycerate + ATP ⇌ 3-Phospho-D-glyceroyl phosphate + ADP in the default. Phosphoglycerate kinase (EC 2.7.2.3), encoded by I6I11_02195.
- Glyceraldehyde 3-phosphate + NAD+ + Phosphate ⇌ 3-Phospho-D-glyceroyl phosphate + H+ + NADH in the default. Glyceraldehyde-3-phosphate dehydrogenase (EC 1.2.1.12, 1.2.1.59), encoded by I6I11_00435 or I6I11_02190.
- Dihydroxyacetone phosphate ⇌ Glyceraldehyde 3-phosphate in the default. Triose-phosphate isomerase (EC 5.3.1.1), encoded by I6I11_02200.
- Acetaldehyde + H+ + NADH ⇌ Ethanol + NAD+ in the default. Alcohol dehydrogenase  reverse rxn  acetaldehyde   ethanol (EC 1.1.1.1, 1.1.1.71), encoded by I6I11_00535 or I6I11_01660 or I6I11_03615.
- Ethanol + NAD+ ⇌ Acetaldehyde + H+ + NADH in the default. Alcohol dehydrogenase (ethanol) (EC 1.1.1.1, 1.1.1.71), encoded by I6I11_00535.
- Ethanol + NADP+ ⇌ Acetaldehyde + H+ + NADPH in the default. Alcohol dehydrogenase (ethanol, NADP) (EC 1.1.1.1, 1.1.1.184, 1.1.1.2, 1.1.1.21, 1.1.1.71), encoded by I6I11_01660.
- Acetaldehyde + H2O + NAD+ → Acetate + 2 H+ + NADH in the default. Aldehyde dehydrogenase (acetaldehyde, NAD) (EC 1.2.1.3, 1.2.1.5), encoded by I6I11_07350 or I6I11_08925 or I6I11_12775.
- Acetaldehyde + H2O + NADP+ → Acetate + 2 H+ + NADPH in the default. Aldehyde dehydrogenase (acetaldehyde, NADP) (EC 1.2.1.-, 1.2.1.4, 1.2.1.5), encoded by I6I11_07350 or I6I11_08925.

Genes: I6I11_00535, I6I11_01660, I6I11_03615, I6I11_07350, I6I11_08925, I6I11_12775, I6I11_00575, I6I11_00435, I6I11_02190, I6I11_08230, I6I11_07975, I6I11_02195, I6I11_08195, I6I11_10870, I6I11_11015, I6I11_05690, I6I11_04415, I6I11_02200